Pathway: acetyl-CoA biosynthesis
Organism: Shigella flexneri

Class: Metabolic intermediate biosynthesis

Sub-pathway: acetyl-CoA from acetate
Step 2 of 2: Phosphate acetyltransferase, gene pta (SF2373), UniProt P0A9M9, EC 2.3.1.8
  acetyl-CoA + phosphate = acetyl phosphate + CoA [RHEA:19521]
  Location: Cytoplasm
  Function: Involved in acetate metabolism.
